MNXR171118: reaction in the MetaNetX namespace

Reaction: sn-glycerol 3-phosphocholine + an acyl-CoA = a monoacyl-sn-glycero-3-phosphocholine + CoA
Not balanced or not checked.
Compounds:
- sn-glycerol 3-phosphocholine (MNXM1369256; chebi:16870), C8H20NO6P, charge 0, SMILES C[N+](C)(C)CCOP(=O)([O-])OC[C@H](O)CO
- an acyl-CoA (MNXM729257; chebi:58342), C22H31N7O17P3S*, charge -4, SMILES [*]C(=O)SCCNC(=O)CCNC(=O)[C@H](O)C(C)(C)COP(=O)([O-])OP(=O)([O-])OC[C@H]1O[C@@H](N2C=NC3=C2N=CN=C3N)[C@H](O)[C@@H]1OP(=O)([O-])[O-]
- a monoacyl-sn-glycero-3-phosphocholine (MNXM151802; chebi:84465), C8H18NO6P*2, charge 0, SMILES [*]OC[C@H](COP(=O)([O-])OCC[N+](C)(C)C)O[*]
- CoA (MNXM727276; chebi:57287), C21H32N7O16P3S, charge -4, SMILES CC(C)(COP(=O)([O-])OP(=O)([O-])OC[C@H]1O[C@@H](N2C=NC3=C2N=CN=C3N)[C@H](O)[C@@H]1OP(=O)([O-])[O-])[C@@H](O)C(=O)NCCC(=O)NCCS

The same reaction in each source database:
- Rhea 58460: sn-glycerol 3-phosphocholine + an acyl-CoA = a monoacyl-sn-glycero-3-phosphocholine + CoA
